Organism: Helicobacter pylori (strain HPAG1)

Member: Elongation factor P, gene efp (HPAG1_0173), UniProt Q1CUY2
  Location: Cytoplasm
  Function: Involved in peptide bond synthesis. Stimulates efficient translation and peptide-bond synthesis on native or reconstituted 70S ribosomes in vitro. Probably functions indirectly by altering the affinity of the ribosome for aminoacyl-tRNA, thus increasing their reactivity as acceptors for peptidyl transferase.
  Evidence for the pathway: by sequence model

Pathway: polypeptide chain elongation (protein biosynthesis) in Helicobacter pylori (strain HPAG1).
